Biosynthesis of Malacinnamycin A, Malacinnamycin B in Streptomyces malaysiensis

Organism: Streptomyces malaysiensis (NCBI taxon 92644)
Biosynthetic class: NRPS, Type I (thioesterases WPB90357.1 (Type II), WPB90340.1 (Type I), WPB90342.1 (Type I); release by macrolactonization [doi:10.1021/acs.orglett.4c00052]); PKS, Type II arylpolyene (cyclases WPB90338.1, WPB90337.1, WPB90336.1)
Locus: CP137895, positions 3441676-3500331. Evidence linking the locus to the compound: Correlation of genomic and metabolomic data [doi:10.1021/acs.orglett.4c00052]
Annotation: completeness unknown, quality questionable.

Compounds
- Malacinnamycin A: C50H74N8O21, 1122.4969 Da; SMILES O=C(N[C@@H]([C@H](O)C)C(N[C@H](CC(C)C)C(N[C@@H](CO)C1=O)=O)=O)[C@H]([C@H](OC([C@H](CO)NC(CNC([C@H](CC(O)=O)N1)=O)=O)=O)C)NC(/C=C/C2=CC=CC=C2C(O[C@@H]3O[C@H](CO)[C@@H](O)[C@H](O)[C@H]3NC(C)=O)/C=C/C(O)CCC)=O; bioactivity: Antibiotic (antibacterial) (tested, not observed); structure evidence: Chemical derivatisation [doi:10.1021/acs.orglett.4c00052]; NMR [doi:10.1021/acs.orglett.4c00052]; Mass spectrometry [doi:10.1021/acs.orglett.4c00052]
- Malacinnamycin B: C42H61N7O16, 919.4175 Da; SMILES O=C([C@@H](NC(/C=C/C1=CC=CC=C1/C=C/C(O)C(CCC)O)=O)[C@@H](C)OC([C@@H](NC(CNC([C@@H](N2)CC(O)=O)=O)=O)CO)=O)N[C@H](C(N[C@@H](C(N[C@H](C2=O)CO)=O)CC(C)C)=O)[C@@H](C)O; bioactivity: Antibiotic (antibacterial) (tested, not observed); structure evidence: Chemical derivatisation [doi:10.1021/acs.orglett.4c00052]; NMR [doi:10.1021/acs.orglett.4c00052]; Mass spectrometry [doi:10.1021/acs.orglett.4c00052]

References: doi:10.1021/acs.orglett.4c00052, doi:10.1021/ACS.ORGLETT.4C00052